Organism: Homo sapiens
Type: enzyme
EC: 3.4.19.12
Location: Nucleus; Cytoplasm; Early endosome
General function: Involved in ubiquitin thiolesterase activity
Specific function: Hydrolase that can remove conjugated ubiquitin from target proteins such as p53/TP53, SNX3 and CFTR. Acts as an essential regulator of p53/TP53 stability:in unstressed cells, specifically deubiquitinates p53/TP53 in the cytoplasm, leading to counteract MDM2 action and stabilize p53/TP53. Following DNA damage, translocates to the nucleus and deubiquitinates p53/TP53, leading to regulate the p53/TP53-dependent DNA damage response. Does not deubiquitinate MDM2. Deubiquitinates CFTR in early endosomes, enhancing its endocytic recycling
Domains: UCH (PF00443), PAM2 (PF07145)

Associated metabolites:
Water

Gene Ontology:
Function: ubiquitin thiolesterase activity; thiolester hydrolase activity; hydrolase activity; catalytic activity; hydrolase activity, acting on ester bonds
Process: ubiquitin-dependent protein catabolic process; modification-dependent protein catabolic process; modification-dependent macromolecule catabolic process; cellular macromolecule catabolic process; macromolecule catabolic process; catabolic process; metabolic process

References:
PMID 14702039, PMID 15489334, PMID 18669648, PMID 19690332, PMID 19369195, PMID 15302935, PMID 17081983, PMID 19413330, PMID 16964243, PMID 17974005, PMID 17487921, PMID 17287340, PMID 15616553, PMID 17693683, PMID 18318008, PMID 8724849, PMID 19398555, PMID 20096447, PMID 11439350, PMID 18632802

Protein: Ubiquitin carboxyl-terminal hydrolase 10 (gene USP10, UniProt Q14694, HMDBP10135, locus 16q24.1); also called Deubiquitinating enzyme 10, Ubiquitin thiolesterase 10, Ubiquitin-specific-processing protease 10